dimethyl 4-phthalate
Homo sapiens, Comparative Toxicogenomics Database, MeSH C004782

Effects on cell and tissue processes:
- NFE2L2 protein inhibits the reaction [dimethyl 4-phthalate results in increased negative regulation of cell population proliferation], in Precursor Cells, B-Lymphoid, Cell Line, Tumor (PMID 32023790)
- dimethyl 4-phthalate inhibits the reaction [Lipopolysaccharides results in increased positive regulation of cell population proliferation], in Precursor Cells, B-Lymphoid, Cell Line, Tumor (PMID 32023790)
- dimethyl 4-phthalate inhibits the reaction [Lipopolysaccharides results in increased positive regulation of mitotic cell cycle], in Precursor Cells, B-Lymphoid, Cell Line, Tumor (PMID 32023790)
- dimethyl 4-phthalate results in increased positive regulation of reactive oxygen species biosynthetic process, in Precursor Cells, B-Lymphoid, Cell Line, Tumor (PMID 32023790)
- [dimethyl 4-phthalate results in increased positive regulation of reactive oxygen species biosynthetic process] which results in increased abundance of Reactive Oxygen Species, in Precursor Cells, B-Lymphoid, Cell Line, Tumor (PMID 32023790)
- [Acetylcysteine results in increased reactive oxygen species metabolic process] inhibits the reaction [dimethyl 4-phthalate results in increased abundance of Reactive Oxygen Species], in Precursor Cells, B-Lymphoid, Cell Line, Tumor (PMID 32023790)
